Serine phosphoethanolamine (cpd02415) in ModelSEED biochemistry

formula C5H13N2O6P, charge 0, mass 228.0; SMILES [NH3+]CCOP(=O)([O-])OC[C@H]([NH3+])C(=O)[O-]; InChIKey UQDJGEHQDNVPGU-BYPYZUCNSA-N

Synonyms: (2S)-2-ammonio-3-{[(2-ammonioethoxy)phosphinato]oxy}propanoate; (2S)-2-azaniumyl-3-{[(2-azaniumylethoxy)phosphinato]oxy}propanoate; L-Serine-phosphoethanolamine; L-serine phosphoethanolamine zwitterion; L-serine-phosphoethanolamine

KEGG C03872; MetaCyc CPD-480; ChEBI 57804

Formed in:
- L-Serine + CDPethanolamine <=> CMP + H+ + Serine phosphoethanolamine (rxn01865, EC 2.7.8.4)
Consumed in:
- H2O + Serine phosphoethanolamine => L-Serine + H+ + Phosphoethanolamine (rxn02026, EC 3.1.4.13)